Sialidase-3 (NEU3, UniProt Q9UQ49)

Organism: Homo sapiens
EC: 3.2.1.18

Reactions catalysed:
Galactosylceramide (d18:1/16:0) => Donepezil metabolite M4
Galactosylceramide (d18:1/18:0)  => N-Acetylneuraminyl-galactosylceramide (d18:1/18:0)

Function:
Plays a role in modulating the ganglioside content of the lipid bilayer at the level of membrane-bound sialyl glycoconjugates